# Cation-independent mannose-6-phosphate receptor (gene IGF2R, UniProt P08169, BMDBP01911, locus 9q27-q28)

Organism: Bos taurus
Type: enzyme
General function: Involved in receptor activity
Specific function: Acts as a positive regulator of T-cell coactivation, by binding DPP4 (By similarity). Transport of phosphorylated lysosomal enzymes from the Golgi complex and the cell surface to lysosomes. Lysosomal enzymes bearing phosphomannosyl residues bind specifically to mannose-6-phosphate receptors in the Golgi apparatus and the resulting receptor-ligand complex is transported to an acidic prelyosomal compartment where the low pH mediates the dissociation of the complex. This receptor also binds IGF2.

## Associated metabolites
D-Mannose; Mannose 6-phosphate